Organism: Drosophila melanogaster

Components:
1. E(z) (Histone-lysine N-methyltransferase E(z), UniProt P42124)
2. esc (Polycomb protein esc, UniProt Q24338)
3. Pcl (Polycomb protein Pcl, UniProt Q24459)
4. Caf1-55 (Chromatin assembly factor 1 p55 subunit, UniProt Q24572)
5. Su(z)12 (Polycomb protein Su(z)12, UniProt Q9NJG9)

EC: 2.1.1.356
Rhea reactions: RHEA:60292
Evidence: biological system reconstruction evidence based on inference from background scientific knowledge used in manual assertion (ECO:0005547)
References: PMID 35193659, PMID 28778878

Complex: Polycomb repressive complex 2, Pcl variant
Complex Portal accession: CPX-2591
Also called: PRC2.1 complex; ESC/E(Z) complex

Histone-lysine N-methyltransferase which trimethylates Lys-10 (H3K9me3) and Lys-28 on histone H3 (H3K27me3) leading to transcriptional silencing of genes critical for development.

Gene Ontology: histone methyltransferase activity (H3-K9 specific) (GO:0046974); histone methyltransferase activity (H3-K27 specific) (GO:0046976); ESC/E(Z) complex (GO:0035098); heterochromatin formation (GO:0031507); negative regulation of transcription by RNA polymerase II (GO:0000122)